The Chloroplastic Cold-regulated 413 inner membrane protein 1, Cor413im1 (Cor413im1) Family (TC 9.B.166)

Transporter Classification Database family. Class 9: Incompletely Characterized Transport Systems; subclass 9.B: Putative transport proteins.

The inner envelope membrane (IEM) of the chloroplast plays crucial roles in forming an osmotic barrier and controlling metabolite exchange between the organelle and the cytosol. The IEM therefore harbours a number of membrane proteins and requires the import and integration of these nuclear-encoded proteins for its biogenesis. The transmembrane segment of single-spanning IEM proteins plays key roles in determining their IEM localization. Okawa et al. 2014 investigated the targeting mechanism of the polytopic IEM protein Cor413im1 which does not utilize a soluble intermediate for its targeting to the IEM. The fifth putative TMS of Cor413im1 is necessary for its targeting to the IEM, but the fifth transmembrane segment alone is insufficient to target a fusion protein to the IEM. Thus, the targeting of polytopic membrane proteins to the chloroplast IEM in vivo involves multiple transmembrane segments; chloroplasts have apparently evolved a unique mechanism for the integration of polytopic proteins to the IEM.